RHEA:58088: 1-(7Z,10Z,13Z,16Z-docosatetraenoyl)-glycerol + H2O = (7Z,10Z,13Z,16Z)-docosatetraenoate + glycerol + H(+)

Left side:
- 1-(7Z,10Z,13Z,16Z-docosatetraenoyl)-glycerol [1-(all-cis-docosa-7,10,13,16-tetraenoyl)glycerol]: CHEBI:142499; formula C25H42O4, charge 0; SMILES CCCCC/C=C\C/C=C\C/C=C\C/C=C\CCCCCC(=O)OCC(O)CO
- H2O [water]: CHEBI:15377; formula H2O, charge 0; SMILES O
Right side:
- (7Z,10Z,13Z,16Z)-docosatetraenoate [all-cis-docosa-7,10,13,16-tetraenoate]: CHEBI:77225; formula C22H35O2, charge -1; SMILES CCCCC/C=C\C/C=C\C/C=C\C/C=C\CCCCCC(=O)[O-]
- glycerol: CHEBI:17754; formula C3H8O3, charge 0; SMILES OCC(O)CO
- H(+) [hydron]: CHEBI:15378; formula H, charge 1; SMILES [H+]
Reaction SMILES (left to right): CCCCC/C=C\C/C=C\C/C=C\C/C=C\CCCCCC(=O)OCC(O)CO.[H]O[H]>>CCCCC/C=C\C/C=C\C/C=C\C/C=C\CCCCCC(=O)[O-].OCC(O)CO.[H+]
Status: approved, chemically balanced.
Gene Ontology function: GO:0047372 monoacylglycerol lipase activity
Specific form of: a 1-acylglycerol + H2O = glycerol + a fatty acid + H(+) (RHEA:34019)

Literature: PMID:30237167
